Enzyme: Cdk1
Species: Saccharomyces cerevisiae
Database: iPTMnet
Note: the organism is that of the substrates

Substrates (phosphorylation sites) (1):
- TGL4 (triacylglycerol lipase): S890 (UniProt); T675 (UniProt); PMID 19150427
